Target: TPCN1
Organism: Homo sapiens
Identifier: Q9ULQ1
Protein name: Two pore channel protein 1

Regulation collected from pathway and interaction resources:
- AR (Androgen receptor) regulates transcription of TPCN1 [HTRIdb; PMID 20610535]

Intercellular roles and location: intracellular, ion channel, peripheral, receptor, transmembrane, transporter
NetPath pathways: Fibroblast growth factor-1 (FGF1)